Relations of Homo sapiens SPATA31A1 in Comparative Toxicogenomics Database, through Pathway Commons

SPATA31A1 is affected by valproic acid [PMID 28001369].